MNXR133066: aldehyde dehydrogenase (NAD(+))

Reaction: NADH + 2 H(+) + quinoline-4-carboxylate = Quinoline-4-carboxaldehyde + NAD(+) + H2O
Mass and charge balanced.
Compounds:
- NADH (MNXM10; chebi:57945), C21H27N7O14P2, charge -2, SMILES NC(=O)C1=CN([C@@H]2O[C@H](COP(=O)([O-])OP(=O)([O-])OC[C@H]3O[C@@H](N4C=NC5=C4N=CN=C5N)[C@H](O)[C@@H]3O)[C@@H](O)[C@H]2O)C=CC1
- H(+) (MNXM1; mnx:PROTON), H, charge 1, SMILES [H+]
- quinoline-4-carboxylate (MNXM4097; chebi:58440), C10H6NO2, charge -1, SMILES O=C([O-])C1=C2C=CC=CC2=NC=C1
- Quinoline-4-carboxaldehyde (MNXM168965; sabiorkM:20983), C10H7NO, charge 0, SMILES O=CC1=CC=NC2=CC=CC=C12
- NAD(+) (MNXM8; chebi:57540), C21H26N7O14P2, charge -1, SMILES NC(=O)C1=CC=C[N+]([C@@H]2O[C@H](COP(=O)([O-])OP(=O)([O-])OC[C@H]3O[C@@H](N4C=NC5=C4N=CN=C5N)[C@H](O)[C@@H]3O)[C@@H](O)[C@H]2O)=C1
- H2O (WATER; mnx:WATER), H2O, charge 0, SMILES [H]O[H]
EC numbers: 1.2.1.3 (aldehyde dehydrogenase (NAD(+)))

The same reaction in each source database:
- SABIO-RK 6937: NAD+ + H2O + Quinoline-4-carboxaldehyde = NADH + H+ + 4-Quinolinecarboxylic acid
